Curated chemical-gene interactions, Comparative Toxicogenomics Database
Organism: Rattus norvegicus

Interactions in context:
- the compound results in decreased expression of and results in decreased secretion of MSLN protein alternative form (PMID 25347530)
- the compound inhibits the reaction [SLC28A1 protein results in increased uptake of Uridine] (PMID 8713072)

Compound: Gemcitabine (MeSH D000093542)
